Putrescine biosynthesis via agmatine pathway in Salmonella enteritidis PT4 (strain P125109)

Class: Amine and polyamine biosynthesis

Sub-pathway: putrescine from agmatine
Step 1 of 1: Agmatinase, gene speB (SEN2921), UniProt B5QXK5, EC 3.5.3.11
  agmatine + H2O = urea + putrescine [RHEA:13929]
  Cofactors: Mn(2+)
  Function: Catalyzes the formation of putrescine from agmatine.
  Evidence for the pathway: by sequence model
